RBP2: pathway-derived functional interactions
Reactome functional interaction network. Organism: Homo sapiens.

RBP2 is acted on by [catalysis] AKR1B10, AKR1C1, AKR1C3, AKR1C4, LRAT, RDH11.
RBP2 is functionally linked, without direction, to [same reaction] RB1.